MSMO1 (sterol-C4-methyl oxidase-like)
Signalling relations curated in SPIKE. Organism: Homo sapiens.

- Interacts with: ATXN1 (IP) [PMID 16713569]; NSDHL (IP) [PMID 16713569]; HSD17B7 (IP) [PMID 16713569]